Stabilization and accumulation of cytoplasmic beta-catenin (Mammal) ( Mammalian Wnt signaling pathway Diagram )

Organism: Homo sapiens
Source: INOH (Pathway Commons 12) MI0036985

PMID: 15473860

Steps in order:

Step 1: Dissociation
Inputs: Axin:APC:beta-catenin:GSK-3 {form 1}
Outputs: APC + GSK-3 + beta-catenin + Axin
Takes place in: cytosol
Where:
  Axin:APC:beta-catenin:GSK-3 {form 1} = complex of GSK-3, beta-catenin, APC, Axin
  GSK-3: any of GSK3B
  beta-catenin: any of CTNNB1
  APC: any of APC
  Axin: any of AXIN1, AXIN2
PMID: 15473860
Follows, from another pathway: Signaling without Wnt (Mammal) ( Mammalian Wnt signaling pathway Diagram ); Beta catenin degradation signaling (Mammal) ( Mammalian Wnt signaling pathway Diagram )
Leads to: step 6, step 3

Step 2: Binding
Inputs: Dsh [cytosol] + Frizzled [plasma membrane (integral to plasma membrane)]
Outputs: Frizzled:Dsh {form 1} [plasma membrane]
Where:
  Dsh: any of DVL2, DVL1, DVL3, DVL1P1
  Frizzled: any of FZD9, FZD7, FZD1, FZD8, FZD2, FZD10, FZD5, FZD4, FZD3, FZD6
  Frizzled:Dsh {form 1} = complex of Dsh, Frizzled
PMID: 15473860, 14636582
Leads to: step 4, step 3

Step 3: Binding
Inputs: GSK-3 [cytosol] + Dsh [plasma membrane (extrinsic to internal side of plasma membrane)] + GBP/Frat [cytosol]
Outputs: Dsh:GBP/Frat:GSK-3 [plasma membrane (extrinsic to internal side of plasma membrane)]
Where:
  GBP/Frat: any of FRAT1, FRAT2
  Dsh:GBP/Frat:GSK-3 = complex of Dsh, GBP/Frat, GSK-3
PMID: 15473860, 10428961

Step 4: Phosphorylation reaction
Inputs: Dsh
Outputs: Dsh_p {phosphorylated}
Takes place in: plasma membrane (extrinsic to internal side of plasma membrane)
Enzyme or catalyst: CKIe
Where:
  Dsh_p: any of DVL2, DVL1, DVL3, DVL1P1
  CKIe: any of CSNK1E
PMID: 10656974

Step 5: Phosphorylation reaction
Inputs: LRP5/6
Outputs: LRP5/6_p {phosphorylated}
Takes place in: plasma membrane (integral to plasma membrane)
Where:
  LRP5/6: any of LRP6, LRP5
  LRP5/6_p: any of LRP6, LRP5
PMID: 15473860, 14731402
Leads to: step 6

Step 6: Binding
Inputs: Axin [cytosol] + LRP5/6_p {phosphorylated} [plasma membrane (integral to plasma membrane)]
Outputs: Axin:LRP5/6 {form 1} [plasma membrane]
Where:
  Axin:LRP5/6 {form 1} = complex of Axin, LRP5/6_p {phosphorylated}
PMID: 15473860, 14731402, 11336703

Members (24): APC, AXIN1, AXIN2, CSNK1E, CTNNB1, DVL1, DVL1P1, DVL2, DVL3, FRAT1, FRAT2, FZD1, FZD10, FZD2, FZD3, FZD4, FZD5, FZD6, FZD7, FZD8, FZD9, GSK3B, LRP5, LRP6